Organism: Salmonella newport (strain SL254)

Member: Uronate isomerase, gene uxaC (SNSL254_A3389), UniProt B4T5P8, EC 5.3.1.12
  D-glucuronate = D-fructuronate [RHEA:13049]
  aldehydo-D-galacturonate = keto-D-tagaturonate [RHEA:27702]
  Evidence for the pathway: by sequence model
Member: Mannonate dehydratase, gene uxuA (SNSL254_A3387), UniProt B4T5P6, EC 4.2.1.8
  D-mannonate = 2-dehydro-3-deoxy-D-gluconate + H2O [RHEA:20097]
  Cofactors: Fe(2+), Mn(2+)
  Evidence for the pathway: by sequence model

Pathway: pentose and glucuronate interconversion (carbohydrate metabolism) in Salmonella newport (strain SL254).
